Thromboxane A2
Canis lupus familiaris, Comparative Toxicogenomics Database, MeSH D013928

Effects on cell and tissue processes:
- Thromboxane A2 results in increased vasoconstriction, in Coronary Vessels, Arteries (PMID 7954537)
- Torsemide inhibits the reaction [Thromboxane A2 results in increased vasoconstriction], in Coronary Vessels, Arteries (PMID 7954537)
